Pathway figure: Hypothetical mechanism of action of BoNT/A is achieved through the modulation of TLR2 and SNARE proteins, and minocycline occurs through the modulation of p38 and MMP9 in glial cells
Paper: Comparison of the Expression Changes after Botulinum Toxin Type A and Minocycline Administration in Lipopolysaccharide-Stimulated Rat Microglial and Astroglial Cultures. Anna Piotrowska, et al. Front Cell Infect Microbiol. 2017;7:141. PMC5405066, F7
Text mining of the figure suggests these Homo sapiens genes: TLR4, IL16, IL6, IL10, IL18BP

Caption: The hypothetical mechanism of action of BoNT/A is achieved through the modulation of TLR2 and SNARE proteins, and minocycline occurs through the modulation of p38 and MMP9 in glial cells. Our studies revealed that BoNT/A significantly diminishes LPS-induced phosphorylation of p38, ERK1/2, and NF-κB in microglial cells in primary cultures. Moreover, BoNT/A treatment leads to a reduction in the release of pro-inflammatory factors, such as IL-1β, IL-18, IL-6, and anti-inflammatory IL-10. We did not observe any effects of BoNT/A on primary cultures of astrocytes. Minocycline also inhibits LPS-induced phosphorylation of p38, ERK1/2 and NF-κB in microglial primary cultures. Moreover, we obtained similar effects in astrocyte cultures. The results of our studies are in agreement with data obtained by others, suggesting that minocycline diminishes both pro-inflammatory (IL-1β, IL-18, IL-6) and anti-inflammatory (IL-10) factors in microglia, as well as astrocytes, as a result of a direct action on p38 and MMP9 (Piao et al., ; Niimi et al., ). The activation of p38 is correlated with the regulation of synthesis of interleukins, and the role of MMP9 is to transform an inactive form of IL-1β (pro-IL-1β) into active IL-1β (Beyaert et al., ; Kawasaki et al., ). As previously shown, the activation of TLR4 by LPS leads to an increased expression of TLR2 and induction of its activation (Lin et al., ). However, because of the lower expression levels of TLR4 in astrocytes, we did not observe signal amplification between TLR4-TLR2. In a previous study, it was suggested that TLR2 receptors are molecular targets of BoNT/A (Kim et al., ). In primary microglial cell cultures, we observed a significant reduction in TLR4 expression after LPS stimulation. This TLR4 reduction is correlated with a receptor activation and internalization, and it is followed by an increased expression of TLR2. Additionally, BoNT/A, but not minocycline, potentiates the level of TLR2 after 24 h of LPS treatment. This effect was also observed by Kim et al. () in a macrophage cell line. It is well documented that the activation of TLRs initiates intracellular cascades activation, mainly NF-κB and MAPKs (Kawai and Akira, ). Moreover, in microglial cell cultures we observed a simultaneous increase in the levels of SNAP-23 and TLR2 after 24 h of LPS treatment. In 2014, Nair-Gupta et al. revealed that the TLR-MyD88-NF-κB pathway is involved in the phosphorylation of SNAP-23 (Nair-Gupta et al., ). The results of our data from primary glial cell cultures showed that BoNT/A diminishes microglial SNAP-23 and astrocytic SNAP-23 and -25. We also revealed that minocycline does not influence the levels of SNARE proteins. As it was suggested by Holm et al. (), a complete activation of TLR2 in astrocytes requires the presence of the microglial TLR4 receptor. Therefore, we hypothesized that glial crosstalk may explain the lack of effect of BoNT/A on astrocytes. At the same time, we suggest that the molecular target of BoNT/A is TLR2. Abbreviations: SNAP, synaptosomal-associated protein; TLR, Toll-like receptor; MyD, myeloid differentiation primary response gene; ERK1/2, extracellular signal-regulated kinase 1/2; NF-κB, nuclear factor-κ B; NOS2, inducible nitric oxide synthase; IL, interleukin; MMP, matrix metallopeptidase; LPS, lipopolysaccharide, BoNT/A, botulinum toxin serotype A; MC, minocycline.
